Amino Acids
Rattus norvegicus, Comparative Toxicogenomics Database, MeSH D000596

Amino Acids deficiency results in decreased expression of mRNA:
- Cbs, Cth (PMID 35577173)

Amino Acids deficiency results in decreased expression of protein:
- Cth (PMID 35577173)

Interactions in context:
- [COL2A1 protein co-treated with Freund's Adjuvant] results in decreased abundance of Amino Acids (PMID 24709313)
- [COL2A1 protein co-treated with Freund's Adjuvant] results in increased abundance of Amino Acids (PMID 24709313)
- Dexamethasone inhibits the reaction [[COL2A1 protein co-treated with Freund's Adjuvant] results in decreased abundance of Amino Acids] (PMID 24709313)
- Dexamethasone inhibits the reaction [[COL2A1 protein co-treated with Freund's Adjuvant] results in increased abundance of Amino Acids] (PMID 24709313)
- [geniposide co-treated with phellodendrine co-treated with magnoflorine co-treated with Chlorogenic Acid co-treated with crocin co-treated with Flavonoids co-treated with Berberine Alkaloids] inhibits the reaction [[COL2A1 protein co-treated with Freund's Adjuvant] results in decreased abundance of Amino Acids] (PMID 24709313)
- [geniposide co-treated with phellodendrine co-treated with magnoflorine co-treated with Chlorogenic Acid co-treated with crocin co-treated with Flavonoids co-treated with Berberine Alkaloids] inhibits the reaction [[COL2A1 protein co-treated with Freund's Adjuvant] results in increased abundance of Amino Acids] (PMID 24709313)
- huang-lien-chieh-tu-tang inhibits the reaction [[COL2A1 protein co-treated with Freund's Adjuvant] results in decreased abundance of Amino Acids] (PMID 24709313)
- huang-lien-chieh-tu-tang inhibits the reaction [[COL2A1 protein co-treated with Freund's Adjuvant] results in increased abundance of Amino Acids] (PMID 24709313)

Effects on cell and tissue processes:
- [Amino Acids deficiency results in increased positive regulation of peptidyl-threonine phosphorylation] which results in increased AMP-activated protein kinase activity, in Muscle Fibers, Skeletal, Cell Line, Transformed (PMID 35577173)
- Amino Acids deficiency results in increased positive regulation of peptidyl-threonine phosphorylation, in Muscle Fibers, Skeletal, Cell Line, Transformed (PMID 35577173)
- Genistein inhibits the reaction [[Paraquat results in increased protein modification process] promotes the reaction [4-hydroxy-2-nonenal binds to Amino Acids]], in Liver (PMID 34214573)
- [Paraquat results in increased protein modification process] promotes the reaction [4-hydroxy-2-nonenal binds to Amino Acids], in Liver (PMID 34214573)
